EC 2.3.1.43: phosphatidylcholine-sterol O-acyltransferase (BRENDA) (part 1 of 5)
Reaction: phosphatidylcholine + a sterol = 1-acylglycerophosphocholine + a sterol ester
Class: Transferases > Acyltransferases > Transferring groups other than aminoacyl groups
Synonyms: acyltransferase, lecithin-cholesterol, cholesterol transacyltransferase, LAT, LCAT, lecithin cholesterol acyltransferase, lecithin-cholesterol acyl transferase, lecithin-cholesterol acyltransferase, lecithin/cholesterol acyltransferase, lecithin: cholesterol acyltransferase, lecithin:cholesterol acyltransferase, lysolecithin acyltransferase, phospholipid-cholesterol acyltransferase, plasma lecithin-cholesterol acyltransferase, TgLCAT
KEGG pathways: Glycerophospholipid metabolism

Bartlett, K.; Keat, M.J.; Mercer, E.I. Biosynthesis of sterols in Phycomyces blakesleeanus (1974), Phytochemistry, 13, 1107-1113.
Organisms: Phycomyces blakesleeanus
Substrates and products: phosphatidylcholine + sterol <=> 1-acylglycerophosphocholine + sterol ester

Buckley, J.T.; Halasa, L.N.; MacIntyre, S. Purification and partial characterization of a bacterial phospholipid: cholesterol acyltransferase (1982), J. Biol. Chem., 257, 3320-3325.
Organisms: Aeromonas salmonicida
Substrates and products: bacterial enzyme is not specific for phosphatidylcholine, it can use human erythrocyte membrane substrates, 2-positional specificity as acyltransferase; phospholipase A2 activity; phosphatidylcholine + sterol <=> 1-acylglycerophosphocholine + sterol ester
Metals and ions: no divalent cation requirement
Activators (+): albumin (stimulates); apolipoprotein A-I
Specific activity: 137 µmol/min/mg (in cholesterol-lecithin vesicles)
Subunits: x * 23600, SDS-PAGE
Molecular weight: 23600 Da (x * 23600, SDS-PAGE)
pH optimum: 6-9 (activity is independent of pH in this range)
Stability: unaffected by repeated freezing and thawing
Purification: extraction from cell membranes with Tween 20, purification by Sephadex G-100 and DEAE-Sepharose columns

Doi, Y.; Nishida, T. Lecithin-cholesterol acyltransferase from human plasma (1981), Methods Enzymol., 71, 753-767.
Organisms: Homo sapiens
Natural substrates and products: phosphatidylcholine + sterol -> 1-acylglycerophosphocholine + sterol ester (important in metabolism and structure of plasma lipoproteins)
Substrates and products: long-chain primary alcohols can act as acyl acceptors; lecithin-cholesterol single bilayer vesicles as substrate; phosphatidylcholine + sterol <=> 1-acylglycerophosphocholine + sterol ester (wide specificity for acyl acceptor: sterols with a beta-configuration at carbon-3 and trans fused A /B rings); phosphatidylcholine + sterol <=> 1-acylglycerophosphocholine + sterol ester (cholesterol as substrate); phosphatidylcholine + sterol <=> 1-acylglycerophosphocholine + sterol ester (acyl donor: high degree of specificity for phospholipids containing a basic nitrogen atom)
Activators (+): apolipoprotein A-I (absolute requirement with phosphatidylcholine-cholesterol vesicles as a substrate); Apolipoprotein C-1 (cofactor activity, less effective than apo-A-1); apo-A-II, apo-C-III and apo-D inhibit activation of enzyme by apo-A-1
Inhibitors (-): 2-mercaptoethanol (at high concentration); dithiothreitol (at high concentration)
Specific activity: 2.7 µmol/min/mg (in cholesterol-lecithin vesicles)
Source tissue: plasma
Post-translational modification: glycoprotein (24% carbohydrate by weight, 13 mol of mannose, 30 mol of galactose, 17 mol of glucosamine and 13 mol of sialic acid per mol of enzyme protein)
Molecular weight: 59000 Da (sedimentation equilibrium ultracentrifugation)
Stability: apo-A-1, albumin and lecithin-cholesterol vesicles stabilize; glycerol stabilizes during storage at -20°C; lability to freezing and thawing and to high ionic strength

Verdery III, R.B.; Gatt, S. Assay for lecithin: cholesterol acyltransferase (1981), Methods Enzymol., 72, 375-384.
Organisms: Homo sapiens
Substrates and products: phosphatidylcholine + sterol <=> 1-acylglycerophosphocholine + sterol ester
Activators (+): Reducing agents (necessary for maximal activity)
Specific activity: assay methods
Source tissue: plasma; serum
Temperature optimum: 37 °C (assay at)

Ogawa, Y.; Fielding, C.J. Assay of cholesteryl ester transfer activity and purification of a cholesteryl ester transfer protein (1985), Methods Enzymol., 111, 274-285.
Organisms: Homo sapiens
Substrates and products: phosphatidylcholine + sterol <=> 1-acylglycerophosphocholine + sterol ester
Specific activity: assay methods; 53 µmol/min/mg (in cholesterol-lecithin vesicles activated with apolipoprotein A1)
Source tissue: plasma
Temperature optimum: 37 °C (assay at)
Purification: precipitation from plasma and purification by phenyl-sepharose and concanavalin A-Sepharose columns

Albers, J.J.; Chen, C.H.; Lacko, A.G. Isolation, characterization, and assay of lecithin-cholesterol acyltransferase (1986), Methods Enzymol., 129, 763-783.
Organisms: Homo sapiens
Natural substrates and products: phosphatidylcholine + sterol -> 1-acylglycerophosphocholine + sterol ester (enzyme is believed to act on the surface of high-density lipoproteins, catalyzes the hydrolysis of fatty acids of the sn-2-position of phosphatidylcholine and transfers the fatty acid to free cholesterol to form cholesteryl ester, transesterification is the major source of plasma cholesteryl ester in human, enzyme has the key role in the transport of cholesterol from peripheral tissues to the liver, in the interconversion of HDL subclasses and the maintenance of lipoprotein structure)
Substrates and products: lecithin-cholesterol single bilayer vesicles as substrate; phosphatidylcholine + sterol <=> 1-acylglycerophosphocholine + sterol ester (cholesterol as substrate)
Cofactors: apolipoprotein A1
Activators (+): apolipoprotein A-I (absolute requirement with phosphatidylcholine-cholesterol vesicles as a substrate); apo-A-II, apo-C-III and apo-D inhibit activation of enzyme by apo-A-1
Inhibitors (-): 5,5'-dithiobis(2-nitrobenzoic acid); carnitine; chlorpromazine; cysteine; diisopropyl fluorophosphate; p-hydroxymercuribenzoate; reduced glutathione
Specific activity: 0.54 µmol/min/mg (at 37°C and pH: 7.4)
Source tissue: plasma
Post-translational modification: glycoprotein (25% carbohydrate); glycoprotein (with a 5% sialic acid content)
Subunits: x * 65000, SDS-PAGE
Molecular weight: 65000 Da (x * 65000, SDS-PAGE); 67000 Da (size exclusion chromatography)
pH optimum: 8 (transesterification of high-density lipoproteins and liposomes)
Stability: inactivation at the air-water interface is prevented by buffered media of low ionic strength
Storage: 4°C, 0.4 mM phosphate buffer, 4 mM 2-mercaptoethanol, under N2, 4 weeks

Fielding, C.J. Mechanisms of action of lecithin-cholesterol acyltransferase (1986), Methods Enzymol., 129, 783-790.
Organisms: Homo sapiens
Substrates and products: phosphatidylcholine + sterol <=> 1-acylglycerophosphocholine + sterol ester (wide specificity for acyl acceptor: sterols with a beta-configuration at carbon-3 and trans fused A /B rings); phosphatidylcholine + sterol <=> 1-acylglycerophosphocholine + sterol ester (water as acyl acceptor: phospholipase activity); phosphatidylcholine + sterol <=> 1-acylglycerophosphocholine + sterol ester (phosphatidylethanolamine, dimethylphosphatidylethanolamine, lecithins containing different acyl chain lengths and degrees of saturation)
Cofactors: apolipoprotein A1
Activators (+): apolipoprotein A-I (most effective activator)
Source tissue: plasma
Names used: LAT; LCAT

Parks, J.S.; Thuren, T.Y.; Schmitt, J.D. Inhibition of lecithin:cholesterol acyltransferase activity by synthetic phosphatidylcholine species containing eicosapentaenoic acid or docosahexaenoic acid in the sn-2 position (1992), J. Lipid Res., 33, 879-887.
Organisms: Homo sapiens
Substrates and products: cholesterol + 1-palmitoyl-2-(5Z,8Z,11Z,14Z,17Z)-eicosapenta-5,8,11,14,17-enoylphosphatidylcholine -> (3beta)-cholest-5-en-3-yl (5Z,8Z,11Z,14Z,17Z)-icosa-5,8,11,14,17-pentaenoate + 1-palmitoylglycerophosphocholine; cholesterol + 1-palmitoyl-2-arachidonoylphosphatidylcholine -> cholesteryl arachidonate + 1-palmitoylglycerophosphocholine; cholesterol + 1-palmitoyl-2-docosahexaenoylphosphatidylcholine -> cholesteryl docosahexaenoate + 1-palmitoylglycerophosphocholine; cholesterol + 1-palmitoyl-2-linoleoylphosphatidylcholine -> cholesteryl linoleate + 1-palmitoylglycerophosphocholine; cholesterol + 1-palmitoyl-2-oleoylphosphatidylcholine -> cholesteryl oleate + 1-palmitoylglycerophosphocholine; phosphatidylcholine + sterol <=> 1-acylglycerophosphocholine + sterol ester (cholesterol as substrate)

Yamamoto, M.; Yamamoto, I.; Tanaka, Y.; Michihiro, S. Purification of horse (Equus caballus) serum lecithin:cholesterol acyltransferase (1987), Comp. Biochem. Physiol. B, 88, 363-368.
Organisms: Equus caballus
Protein: horse
Substrates and products: phosphatidylcholine + sterol <=> 1-acylglycerophosphocholine + sterol ester
Source tissue: serum
Molecular weight: 64000 Da
Storage: 0°C, 30 days

Chong, K.S.; Mehrnoosh, J.; Hara, S.; Lacko, A.G. Characterization of lecithin-cholesterol acyltransferase from human plasma. 3. Chemical properties of the enzyme (1983), Can. J. Biochem. Cell Biol., 61, 875-881.
Organisms: Homo sapiens
Substrates and products: phosphatidylcholine + sterol <=> 1-acylglycerophosphocholine + sterol ester
Inhibitors (-): cysteine; diisopropyl fluorophosphate
Source tissue: plasma
Post-translational modification: glycoprotein (13% hexoses, 6.2% hexosamines); glycoprotein (25% carbohydrate); glycoprotein (with a 5% sialic acid content)
Molecular weight: 95000 Da (PAGE in absence of SDS)

Lacko, A.G.; Varma, K.G.; Rutenberg, H.L.; Soloff, L.A. Studies on enzymatic and molecular properties of lecithin:cholesterol acyltransferase (1974), Scand. J. Clin. Lab. Invest., 33, 29-34.
Organisms: Homo sapiens
Substrates and products: phosphatidylcholine + sterol <=> 1-acylglycerophosphocholine + sterol ester
Source tissue: serum

Jauhiainen, M.; Yuan, W.; Gelb, M.H.; Dolphin, P.J. Human plasma lecithin-cholesterol acyltransferase. Inhibition of the phospholipase A2-like activity by sn-2-difluoroketone phosphatidylcholine analogues (1989), J. Biol. Chem., 264, 1963-1967.
Organisms: Homo sapiens
Substrates and products: phosphatidylcholine + sterol <=> 1-acylglycerophosphocholine + sterol ester (cholesterol as substrate)
Inhibitors (-): Sn-2-Difluoroketone phosphatidylcholine analogues (IC50 values between 0.5 and 0.028 mM)
IC50: 0.5-0.028 mM for Sn-2-Difluoroketone phosphatidylcholine analogues (IC50 values between 0.5 and 0.028 mM)
Source tissue: plasma

Collet, X.; Fielding, C.J. Effects of inhibitors of N-linked oligosaccharide processing on the secretion, stability, and activity of lecithin:cholesterol acyltransferase (1991), Biochemistry, 30, 3228-3234.
Organisms: Homo sapiens
Substrates and products: phosphatidylcholine + sterol <=> 1-acylglycerophosphocholine + sterol ester
Inhibitors (-): castanospermine (reduces the maximum reaction velocity but not the Km); deoxynojirimycin (reduces the maximum reaction velocity but not the Km); methyldeoxynojirimycin (reduces the maximum reaction velocity but not the Km); tunicamycin (reduces the maximum reaction velocity but not the Km)
KM: 21.4 mM for cholesterol (in cholesterol-lecithin vesicles)
Source tissue: plasma
Post-translational modification: glycoprotein (almost all of the carbohydrate moiety of LCAT is N-linked with part of the high-mannose and part of the complex type)
Subunits: x * 67000, SDS-PAGE; x * 46000, SDS-PAGE after cleavage of the N-linked carbohydrates
Molecular weight: 46000 Da (x * 46000, SDS-PAGE after cleavage of the N-linked carbohydrates); 67000 Da (x * 67000, SDS-PAGE)
Purification: precipitation from plasma and purification by phenyl-agarose, DEAE-cellulose and hydroxyapatite columns

Knipping, G. Isolation and properties of porcine lecithin:cholesterol acyltransferase (1986), Eur. J. Biochem., 154, 289-294.
Organisms: Sus scrofa
Substrates and products: lecithin-cholesterol single bilayer vesicles as substrate; products: (not stated); phosphatidylcholine + sterol <=> 1-acylglycerophosphocholine + sterol ester
Activators (+): apolipoprotein A-I both human and pig ApoA-1 can activate pig LCAT in cholesterol-lecithin liposomes
Inhibitors (-): apolipoprotein C-2 inhibitor in high concentration
Source tissue: plasma
Post-translational modification: glycoprotein 21% w/w carbohydrate, including hexoses, hexosamines and sialic acids
Subunits: x * 69000, SDS-PAGE
Molecular weight: 69000 x * 69000, SDS-PAGE
Purification: phenyl-Sepharose and hydroxyapatite column chromatography
Organism: pig
Specific activity (µmol/min/mg): 0.15 in cholesterol-lecithin vesicles activated with porcine apolipoprotein A1

Aron, L.; Jones, S.; Fielding, C.J. Human plasma lecithin-cholesterol acyltransferase. Characterization of cofactor-dependent phospholipase activity (1978), J. Biol. Chem., 253, 7220-7226.
Organisms: Homo sapiens
Substrates and products: phospholipase activity; phosphatidylcholine + sterol <=> 1-acylglycerophosphocholine + sterol ester (predominant but incomplete specificity for reaction at position 2 of mixed lecithins)
Metals and ions: Ca2+-independent
Activators (+): albumin (phospholipase activity is dependent on)
Inhibitors (-): 5,5'-dithiobis(2-nitrobenzoic acid); Ag+; lysolecithin (inhibition of LCAT activity)
Specific activity: 0.34 µmol/min/mg (at 37°C in cholesterol-lecithin vesicles)
Source tissue: plasma
pH optimum: 7.5-8 (lecithin-cholesterol acyltransferase activity); 8 (phospholipase activity)
Purification: Sephadex G-100, hydroxyapatite and affinity column chromatography

Park, Y.B.; Lacko, A.G. Isolation and characterization of lecithin-cholesterol acyltransferase from hog plasma (1986), Biochim. Biophys. Acta, 877, 179-190.
Organisms: Sus scrofa
Protein: pig
Substrates and products: phosphatidylcholine + sterol <=> 1-acylglycerophosphocholine + sterol ester
Specific activity: 0.47 µmol/min/mg (HDL substrate at 37°C)
Source tissue: plasma
Post-translational modification: glycoprotein (21% w/w carbohydrate, including hexoses, hexosamines and sialic acids)
Molecular weight: 52000 Da (after cleavage of carbohydrate moiety); 66000 Da (HPLC gel filtration)
Purification: several chromatographic steps, including affinity chromatography

Zhou, G.; Jauhiainen, M.; Stevenson, K.; Dolphin, P.J. Human plasma lecithin:cholesterol acyltransferase. Preparation and use of immobilized p-aminophenylarsenoxide as a catalytic site-directed covalent ligand in enzyme purification (1991), J. Chromatogr., 568, 69-83.
Organisms: Homo sapiens
Substrates and products: phosphatidylcholine + sterol <=> 1-acylglycerophosphocholine + sterol ester
Inhibitors (-): Phenylarsenoxide derivatives
Specific activity: 0.27 µmol/min/mg (in cholesterol-lecithin vesicles activated with apolipoprotein A1)
Source tissue: plasma
Purification: affinity chromatography using a p-aminophenylarsenoxide-linked phase

Subbaiah, P.V. Lysolecithin acyltransferase of human plasma: assay and characterization of enzyme activity (1986), Methods Enzymol., 129, 790-797.
Organisms: Homo sapiens
Substrates and products: 1-acylglyceryl phosphorylcholine + lecithin <=> lecithin + 1-acylglyceryl phosphorylcholine (transfer of an acyl group from a lecithin molecule to another on the low-density lipoprotein surface, lysolecithin acyltransferase activity); mechanism of LAT reaction is similar to that of LCAT, probably involving an acyl-enzyme intermediate, 2-acyl isomers of lysolecithin and lysophosphatidylethanolamine can act as substrates in the LAT reaction; phosphatidylcholine + sterol <=> 1-acylglycerophosphocholine + sterol ester
Activators (+): low-density lipoprotein (required for acylation of lysolecithin); Serum albumin (activates LCAT activity)
Inhibitors (-): heparin and serum albumin inhibit lysolecithin acyltransferase activity; Serum albumin (inhibits LAT activity)
Specific activity: assay methods
Source tissue: plasma

Pownall, H.J.; Pao, Q.; Brockman, H.L.; Massey, J.B. Inhibition of lecithin-cholesterol acyltransferase by diphytanoyl phosphatidylcholine (1987), J. Biol. Chem., 262, 9033-9036.
Organisms: Homo sapiens
Substrates and products: cholesterol + 1-O-hexadecyl-2-oleylphosphatidylcholine -> cholesteryl oleate + 1-O-hexadecylglycerophosphocholine; cholesterol + 1-palmitoyl-2-oleoylphosphatidylcholine -> cholesteryl oleate + 1-palmitoylglycerophosphocholine; cholesterol + 1-palmitoyl-2-phytanoylphosphatidylcholine -> cholesteryl phytanoate + 1-palmitoylglycerophosphocholine; cholesterol + 1-phytanoyl-2-palmitoylphosphatidylcholine -> cholesteryl palmitate + 1-phytanylglyerophosphocholine; phosphatidylcholine + sterol <=> 1-acylglycerophosphocholine + sterol ester (cholesterol as substrate)
Inhibitors (-): 1,2-diphytanoylphosphatidylcholine (competitive inhibitor); 1-O-hexadecyl-2-O-oleoylphosphatidylcholine (competitive inhibitor)

Chen, C.H.; Albers, J.J. A rapid large-scale procedure for purification of lecithin-cholesterol acyltransferase from human and animal plasma (1985), Biochim. Biophys. Acta, 834, 188-195.
Organisms: Canis lupus familiaris, Capra hircus, Homo sapiens, Oryctolagus cuniculus, Sus scrofa
Protein: dog [Canis lupus familiaris]; goat [Capra hircus]; rabbit [Oryctolagus cuniculus]; pig [Sus scrofa]
Substrates and products: phosphatidylcholine + sterol <=> 1-acylglycerophosphocholine + sterol ester [Homo sapiens, Sus scrofa, Oryctolagus cuniculus, Canis lupus familiaris, Capra hircus]
Activators (+): apolipoprotein A-I [Homo sapiens, Sus scrofa, Oryctolagus cuniculus, Canis lupus familiaris, Capra hircus]
Inhibitors (-): p-hydroxymercuribenzoate [Canis lupus familiaris, Capra hircus, Homo sapiens, Oryctolagus cuniculus, Sus scrofa]; phenylmethylsulfonyl fluoride [Canis lupus familiaris, Capra hircus, Homo sapiens, Oryctolagus cuniculus, Sus scrofa]
Specific activity: 0.55 µmol/min/mg (in cholesterol-lecithin vesicles activated with human apolipoprotein A1) [Capra hircus]; 0.56 µmol/min/mg (in cholesterol-lecithin vesicles activated with human apolipoprotein A1) [Oryctolagus cuniculus]; 0.57 µmol/min/mg (in cholesterol-lecithin vesicles activated with apolipoprotein A1) [Homo sapiens, Canis lupus familiaris]; 0.59 µmol/min/mg (in cholesterol-lecithin vesicles activated with human apolipoprotein A1) [Sus scrofa]
Source tissue: plasma [Homo sapiens, Sus scrofa, Oryctolagus cuniculus, Canis lupus familiaris, Capra hircus]
Subunits: x * 66000, SDS-PAGE [Sus scrofa, Oryctolagus cuniculus]; x * 65000, SDS-PAGE [Homo sapiens, Canis lupus familiaris, Capra hircus]
Molecular weight: 65000 Da (x * 65000, SDS-PAGE) [Homo sapiens, Canis lupus familiaris, Capra hircus]; 66000 Da [Sus scrofa]; 66000 Da (HPLC gel filtration) [Canis lupus familiaris, Capra hircus]; 66000 Da (x * 66000, SDS-PAGE) [Oryctolagus cuniculus]; 67000 Da (HPLC gel filtration) [Homo sapiens, Sus scrofa, Oryctolagus cuniculus]
pH optimum: 7.6 [Oryctolagus cuniculus, Canis lupus familiaris]; 7.8 [Sus scrofa]; 8 [Homo sapiens, Capra hircus]
Purification: precipitation from plasma with dextran sulfate-Mg2+ followed by several chromatographic steps, including DEAE-Sepharose, phenyl-Sepharose and affinity chromatography [Homo sapiens, Sus scrofa, Oryctolagus cuniculus, Canis lupus familiaris, Capra hircus]

Mahadevan, V.; Soloff, L.A. A method for isolating human plasma lecithin:cholesterol acyltransferase without using anti-apolipoprotein D, and its characterization (1983), Biochim. Biophys. Acta, 752, 89-97.
Organisms: Homo sapiens
Substrates and products: phospholipase activity; phosphatidylcholine + sterol <=> 1-acylglycerophosphocholine + sterol ester
Activators (+): apolipoprotein A-I (required for transferase and phospholipase activity)
Source tissue: plasma
Subunits: x * 66000, SDS-PAGE
Molecular weight: 66000 Da (x * 66000, SDS-PAGE)
Stability: complete loss of activity upon lyophilization
Storage: -20°C, 90% of activity is retained, 4 weeks; 4°C, 20% loss of activity, 24 h

Varma, K.G.; Soloff, L.A. A method for the purification of milligram quantities of stable human phosphatidylcholine-cholesterol acyltransferase (1976), Biochem. J., 155, 583-588.
Organisms: Homo sapiens
Substrates and products: phosphatidylcholine + sterol <=> 1-acylglycerophosphocholine + sterol ester
Source tissue: plasma
pH stability: 3.5-7 (partially purified enzyme is stable down to pH 3.5)
Storage: 4°C, 100 h

Kitabatake, K.; Piran, U.; Kamio, Y.; Doi, Y.; Nishida, T. Purification of human plasma lecithin:cholesterol acyltransferase and its specificity towards the acyl acceptor (1979), Biochim. Biophys. Acta, 573, 145-154.
Organisms: Homo sapiens
Substrates and products: long-chain primary alcohols can act as acyl acceptors; enzyme hydrolyses ester linkage at carbon-2 position of phosphatidylcholine; phosphatidylcholine + sterol <=> 1-acylglycerophosphocholine + sterol ester (wide specificity for acyl acceptor: sterols with a beta-configuration at carbon-3 and trans fused A /B rings); phosphatidylcholine + sterol <=> 1-acylglycerophosphocholine + sterol ester (water as acyl acceptor: phospholipase activity)
Activators (+): apolipoprotein A-I (required for hydrolysis of ester linkage at carbon-2 position of phosphatidylcholine and for transesterification)
Specific activity: 3.47 µmol/min/mg (in cholesterol-lecithin vesicles activated with apolipoprotein A1)
Source tissue: plasma
Subunits: x * 65000, SDS-PAGE
Molecular weight: 65000 Da (x * 65000, SDS-PAGE)
Storage: 4°C, low ionic strength buffer, under nitrogen, 4 weeks

Doi, Y.; Nishida, T. Microheterogeneity and physical properties of human lecithin-cholesterol acyltransferase (1983), J. Biol. Chem., 258, 5840-5846.
Organisms: Homo sapiens
Substrates and products: phosphatidylcholine + sterol <=> 1-acylglycerophosphocholine + sterol ester
Source tissue: plasma
Post-translational modification: glycoprotein (the enzyme exists as a family of molecular species having a common core polypeptide with the number of sialic acid residues varying from 10 to 16)
Subunits: x * 65000, SDS-PAGE
Molecular weight: 63000 Da (sedimentation equilibrium); 65000 Da (x * 65000, SDS-PAGE); 83000 Da (gradient gel electrophoresis); 95000 Da (gel filtration)

Chaves, M.E.C.; Harry, D.S.; Owen, J.; McIntyre, N. Purification of lecithin-cholesterol acyltransferase from human plasma (1985), Biochem. Soc. Trans., 13, 145-146.
Organisms: Homo sapiens
Substrates and products: phosphatidylcholine + sterol <=> 1-acylglycerophosphocholine + sterol ester
Source tissue: plasma
Purification: precipitation from plasma and purification by phenyl-agarose, DEAE-cellulose and hydroxyapatite columns

Chong, K.S.; Hara, S.; Thompson, R.E.; Lacko, A.G. Characterization of lecithin:cholesterol acyltransferase from human plasma: II. Physical properties of the enzyme (1983), Arch. Biochem. Biophys., 222, 553-560.
Organisms: Homo sapiens
Substrates and products: phosphatidylcholine + sterol <=> 1-acylglycerophosphocholine + sterol ester
Source tissue: plasma
Subunits: x * 67000, SDS-PAGE
Molecular weight: 60000 Da (sedimentation equilibrium ultracentrifugation); 67000 Da (x * 67000, SDS-PAGE)

Chong, K.S.; Davidson, L.; Huttash, R.G.; Lacko, A.G. Characterization of lecithin: cholesterol acyltransferase from human plasma: purification of the enzyme (1981), Arch. Biochem. Biophys., 211, 119-124.
Organisms: Homo sapiens
Substrates and products: phosphatidylcholine + sterol <=> 1-acylglycerophosphocholine + sterol ester
Specific activity: 0.06 µmol/min/mg
Source tissue: plasma
Purification: antibody affinity chromatography

Suzue, G.; Vezina, C.; Marcel, Y.L. Purification of human plasma lecithin:cholesterol acyltransferase and its activation by metal ions (1980), Can. J. Biochem., 58, 539-541.
Organisms: Homo sapiens
Substrates and products: phosphatidylcholine + sterol <=> 1-acylglycerophosphocholine + sterol ester
Metals and ions: Co2+ (stimulates phospholipase reaction and cholesterol esterification, EDTA suppresses stimulation); Cu2+ (stimulates phospholipase reaction and cholesterol esterification, EDTA suppresses stimulation); Ni2+ (stimulates phospholipase reaction and cholesterol esterification, EDTA suppresses stimulation); Zn2+ (stimulates phospholipase reaction and cholesterol esterification, EDTA suppresses stimulation)
Specific activity: 0.08 µmol/min/mg
Source tissue: plasma
Purification: HDL-Sepharose, agglutinin-Sepharose chromatography and polyacrylamide electrophoresis

Smith, N.B.; Kuksis, A. Stereochemical substrate requirements of lecithin:cholesterol acyltransferase and its inhibition by enantiomeric lysolecithins (1980), Can. J. Biochem., 58, 1286-1291.
Organisms: Homo sapiens
Substrates and products: 2-sn-phosphorylcholinediacylglycerol + cholesterol -> ? (lower activity than the natural substrate); no significant activity with 1-sn-phosphorylcholinediacylglycerol; phosphatidylcholine + sterol <=> 1-acylglycerophosphocholine + sterol ester
Inhibitors (-): lysophosphatidylcholine (both enantiomers, inhibition reversed by albumin); Triton X-100 (inhibition reversed by albumin)

Furukawa, Y.; Urano, T.; Itoh, H.; Takahashi, C.; Kimura, S. Isolation and properties of rat plasma lecithin-cholesterol acyltransferase (1989), J. Biochem., 105, 962-967.
Organisms: Rattus norvegicus
Protein: rat
Substrates and products: phosphatidylcholine + sterol <=> 1-acylglycerophosphocholine + sterol ester
Specific activity: 0.14 µmol/min/mg (in cholesterol-lecithin vesicles activated with rat apolipoprotein A1)
Source tissue: plasma
Stability: apo-A-1 prevents inactivation in phosphate buffer; less stable than human enzyme to ionic strength
Purification: precipitation from plasma with dextran sulfate-Ca2+ followed by DEAE-Sephadex A-50 and ion-exchange chromatography, rat enzyme is not absorbed on hydroxyapatite, which is employed for the purification of the human enzyme

Furukawa, Y.; Nishida, T. Stability and properties of lecithin-cholesterol acyltransferase (1979), J. Biol. Chem., 254, 7213-7219.
Organisms: Homo sapiens
Substrates and products: phosphatidylcholine + sterol <=> 1-acylglycerophosphocholine + sterol ester
Metals and ions: with lecithin-cholesterol vesicles as substrates in the presence of apo-A-1 the enzyme requires an ionic strength of approximately 0.05 for maximal activity
Source tissue: plasma
Thermal stability: 37 °C (0.4 mM phosphate buffer, pH 7.4, ionic strength 0.001: stable up to 6 h, 39 mM phosphate buffer, pH 7.4, ionic strength 0.1: 90% loss of activity)
Stability: apo-A-1, albumin and lecithin-cholesterol vesicles stabilize; inactivation at the air-water interface is prevented by buffered media of low ionic strength; lecithin-cholesterol vesicles stabilize against inactivation to a lesser extent than apo-A-1; remarkably stable in buffers of very low ionic strength

Chung, J.; Abano, D.A.; Fless, G.M.; Scanu, A.M. Isolation, properties, and mechanism of in vitro action of lecithin: cholesterol acyltransferase from human plasma (1979), J. Biol. Chem., 254, 7456-7464.
Organisms: Homo sapiens
Substrates and products: phospholipase activity; lecithin-cholesterol single bilayer vesicles as substrate; phosphatidylcholine + sterol <=> 1-acylglycerophosphocholine + sterol ester
Activators (+): apolipoprotein A-I (required for transferase and phospholipase activity); apolipoprotein A-I (absolute requirement with phosphatidylcholine-cholesterol vesicles as a substrate); apo-A-II, apo-C-III and apo-D inhibit activation of enzyme by apo-A-1
Inhibitors (-): apolipoprotein A-II
KM: 0.000091 mM for apolipoprotein-A-I
Specific activity: 0.01 µmol/min/mg (in cholesterol-lecithin vesicles activated with apolipoprotein A1, at 37°C and pH 7.1)
Source tissue: plasma
Post-translational modification: glycoprotein (24% carbohydrate by weight, 13 mol of mannose, 30 mol of galactose, 17 mol of glucosamine and 13 mol of sialic acid per mol of enzyme protein)
Molecular weight: 59000 Da (sedimentation equilibrium ultracentrifugation)
Purification: affinity chromatography using an anti-apolipoprotein D immunoglobulin-Sepharose column

Albers, J.J.; Cabana, V.G.; De Barden Stahl, Y. Purification and characterization of human plasma lecithin: cholesterol acyltransferase (1976), Biochemistry, 15, 1084-1087.
Organisms: Homo sapiens
Substrates and products: phosphatidylcholine + sterol <=> 1-acylglycerophosphocholine + sterol ester
Source tissue: plasma
Subunits: x * 68000, SDS-PAGE
Molecular weight: 68000 Da (x * 68000, SDS-PAGE); 70000 Da (gel filtration)

Liu, M.; Subbaiah, P.V. Hydrolysis and transesterification of platelet-activating factor by lecithin-cholesterol acyltransferase (1994), Proc. Natl. Acad. Sci. USA, 91, 6035-6039.
Organisms: Homo sapiens
Natural substrates and products: phosphatidylcholine + sterol <=> 1-acylglycerophosphocholine + sterol ester
Substrates and products: 1-O-alkyl-2-acetyl-sn-glycerol-3-phosphocholine + 1-O-acyl-2-lyso-sn-glycerol-3-phosphocholine -> 1-O-alkyl-2-lyso-sn-glycerol-3-phosphocholine + 1-O-acyl-2-acetyl-sn-glycerol-3-phosphocholine; 1-O-alkyl-2-acetyl-sn-glycerol-3-phosphocholine + H2O -> 1-O-alkyl-2-lyso-sn-glycerol-3-phosphocholine + acetate (hydrolysis of human platelet-activating factor PAF to lyso-PAF)
Cofactors: hydrolysis of platelet-activating factor by LCAT does not require apolipoprotein as cofactor
Inhibitors (-): diisopropyl fluorophosphate (inhibits also the hydrolysis of platelet-activating factor by LCAT); serum albumin inhibits hydrolysis of platelet-activating factor by LCAT
Source tissue: plasma
Cloning: expression in baby hamster kidney cells

Jonas, A. Lecithin cholesterol acyltransferase (2000), Biochim. Biophys. Acta, 1529, 245-256.
Organisms: Homo sapiens
Substrates and products: 1-O-alkyl-2-acetyl-sn-glycerol-3-phosphocholine + H2O -> 1-O-alkyl-2-lyso-sn-glycerol-3-phosphocholine + acetate; phosphatidylcholine + sterol <=> 1-acylglycerophosphocholine + sterol ester (phosphatidylethanolamine, dimethylphosphatidylethanolamine, lecithins containing different acyl chain lengths and degrees of saturation)
Activators (+): apolipoprotein A-I; apolipoprotein A-IV; Apolipoprotein C-1; apolipoprotein E
Inhibitors (-): hydroperoxides of lecithin act as competitive inhibitors; LCAT may experience product inhibition; sphingomyelin
Source tissue: plasma
Post-translational modification: glycoprotein (removal of individual carbohydrate chains affects activity); glycoprotein (four N-glycosydation and two O-glycosylation sites attached to glycans); glycoprotein (human enzyme cloned in animal cells has different degree of glycosydation)
Cloning: expression in mice and rabbit

Liu, M.; Subbaiah, P.V. Activation of plasma lysolecithin acyltransferase reaction by apolipoproteins A-I, C-I and E (1993), Biochim. Biophys. Acta, 1168, 144-152.
Organisms: Homo sapiens
Substrates and products: phosphatidylcholine + sterol -> 1-acylglycerophosphocholine + sterol ester
Activators (+): apolipoprotein A-I (can substitute LDL as activator of the LAT activity); Apolipoprotein C-1 (activates LAT activity); apolipoprotein E (activates LAT activity); low-density lipoprotein (required for acylation of lysolecithin); Serum albumin (activates LCAT activity)
KM: lysophosphatidylcholine: apparent Km values for LCAT and LAT activities with different apolipoprotein activators; cholesterol: apparent Km values for LCAT and LAT activities with different apolipoprotein activators; apparent Km values for LCAT and LAT activities in presence of cholesterol; apparent Km values for LCAT and LAT activities in presence of lysophosphatidylcholine
Source tissue: plasma